Ortholog: 2-(2-aminopropanamido)benzoic acid synthetase
KEGG ortholog K22739
Symbol: CHYA
